Organism: Rhodospirillum rubrum (strain ATCC 11170 / ATH 1.1.1 / DSM 467 / LMG 4362 / NCIMB 8255 / S1)

Sub-pathway: pyridoxal 5'-phosphate from pyridoxamine 5'-phosphate
Step 1 of 1: Pyridoxine/pyridoxamine 5'-phosphate oxidase, gene pdxH (Rru_A2627), UniProt Q2RR21, EC 1.4.3.5
  pyridoxamine 5'-phosphate + O2 + H2O = pyridoxal 5'-phosphate + H2O2 + NH4(+) [RHEA:15817]
  pyridoxine 5'-phosphate + O2 = pyridoxal 5'-phosphate + H2O2 [RHEA:15149]
  Cofactors: FMN
  Function: Catalyzes the oxidation of either pyridoxine 5'-phosphate (PNP) or pyridoxamine 5'-phosphate (PMP) into pyridoxal 5'-phosphate (PLP).
  Evidence for the pathway: by sequence model

Sub-pathway: pyridoxal 5'-phosphate from pyridoxine 5'-phosphate
Step 1 of 1: Pyridoxine/pyridoxamine 5'-phosphate oxidase, gene pdxH (Rru_A2627), UniProt Q2RR21, EC 1.4.3.5
  pyridoxamine 5'-phosphate + O2 + H2O = pyridoxal 5'-phosphate + H2O2 + NH4(+) [RHEA:15817]
  pyridoxine 5'-phosphate + O2 = pyridoxal 5'-phosphate + H2O2 [RHEA:15149]
  Cofactors: FMN
  Function: Catalyzes the oxidation of either pyridoxine 5'-phosphate (PNP) or pyridoxamine 5'-phosphate (PMP) into pyridoxal 5'-phosphate (PLP).
  Evidence for the pathway: by sequence model

Pathway: pyridoxal 5'-phosphate salvage (cofactor metabolism) in Rhodospirillum rubrum (strain ATCC 11170 / ATH 1.1.1 / DSM 467 / LMG 4362 / NCIMB 8255 / S1).
